Zfp541 (MGI:MGI:3647699)
GO-CAM causal activity model. Organism: Mus musculus.

Other statements:
- Zfp541 (located in nucleus (part of testis)) [direct assay: PMID 17662146]